OptFlux repository model iRR1083: Methylglyoxal Metabolism
Organism: Salmonella enterica subsp. enterica serovar Typhimurium str. LT2
3 reactions and 4 genes.

1. methylglyoxal synthase, EC 4.2.3.3
   Dihydroxyacetone phosphate -> Methylglyoxal + Phosphate  (cytosol)
   Genes: mgsA

2. lactoylglutathione lyase, EC 4.4.1.5
   Reduced glutathione + Methylglyoxal -> R S Lactoylglutathione  (cytosol)
   Genes: gloA or yaeR

3. hydroxyacylglutathione hydrolase, EC 3.1.2.6
   H2O + R S Lactoylglutathione -> Reduced glutathione + H + D Lactate  (cytosol)
   Genes: gloB